Drug group: Ketoprofen
KEGG drug group DG00753

Class
Anti-inflammatory
DG01504  Nonsteroidal anti-inflammatory drug (NSAID)
DG01908  Anti-inflammatory drug, propionic acid derivative
Transporter inhibitor
DG02883  SLC22A7 inhibitor

Members
D00132  Ketoprofen (JP18/USP/INN)  <JP/US>
D08102  Ketoprofen lysine
D08103  Ketoprofen sodium

Comment
ATC code: M01AE03 M02AA10
